EC 1.16.1.6: cyanocobalamin reductase

Other names: cyanocobalamin reductase (cyanide-eliminating); cyanocobalamin reductase (NADPH, cyanide-eliminating); cyanocobalamin reductase (NADPH; CN-eliminating); NADPH:cyanocob(III)alamin oxidoreductase (cyanide-eliminating)
Class: Oxidoreductases (EC 1.-.-.-) > Oxidizing metal ions (EC 1.16.-.-) > With NAD(+) or NADP(+) as acceptor (EC 1.16.1.-)
Reaction catalysed:
- 2 cob(II)alamin-[cyanocobalamin reductase] + 2 hydrogen cyanide + NADP(+) = 2 cyanocob(III)alamin + 2 apo-[cyanocobalamin reductase] + NADPH + H(+)
Rhea reactions: 2 cob(II)alamin-[cyanocobalamin reductase] + 2 hydrogen cyanide + NADP(+) = 2 cyanocob(III)alamin + 2 apo-[cyanocobalamin reductase] + NADPH + H(+) (RHEA:16113)
Comments:
- The mammalian enzyme, which is cytosolic, can bind internalized cyanocobalamin and process it to cob(II)alamin by removing the upper axial ligand.
- The product remains bound to the protein, which, together with its interacting partner MMADHC, transfers it directly to downstream enzymes involved in adenosylcobalamin and methylcobalamin biosynthesis.
- In addition to its decyanase function, the mammalian enzyme also catalyzes an entirely different chemical reaction with alkylcobalamins, using the thiolate of glutathione for nucleophilic displacement, generating cob(I)alamin and the corresponding glutathione thioether (cf. EC 2.5.1.151).
- Formerly EC 1.6.99.12.
Cofactors recorded on its proteins: FAD (5), FMN (5)

Swiss-Prot proteins (5 in 5 organisms):
- Bos taurus (Bovine): MMACHC (Q5E9C8)
- Danio rerio (Zebrafish) (Brachydanio rerio): mmachc (Q5RFU5)
- Gallus gallus (Chicken): MMACHC (Q5ZL21)
- Homo sapiens (Human): MMACHC (Q9Y4U1)
- Mus musculus (Mouse): Mmachc (Q9CZD0)
